Organism: Salmonella choleraesuis (strain SC-B67)

Sub-pathway: L-isoleucine from 2-oxobutanoate
Step 2 of 4: Ketol-acid reductoisomerase (NADP(+)), gene ilvC (SCH_3814), UniProt Q57HU2, EC 1.1.1.86
  (2R)-2,3-dihydroxy-3-methylbutanoate + NADP(+) = (2S)-2-acetolactate + NADPH + H(+) [RHEA:22068]
  (2R,3R)-2,3-dihydroxy-3-methylpentanoate + NADP(+) = (S)-2-ethyl-2-hydroxy-3-oxobutanoate + NADPH + H(+) [RHEA:13493]
  Cofactors: Mg(2+)
  Function: Involved in the biosynthesis of branched-chain amino acids (BCAA). Catalyzes an alkyl-migration followed by a ketol-acid reduction of (S)-2-acetolactate (S2AL) to yield (R)-2,3-dihydroxy-isovalerate. In the isomerase reaction, S2AL is rearranged via a Mg-dependent methyl migration to produce 3-hydroxy-3-methyl-2-ketobutyrate (HMKB). In the reductase reaction, this 2-ketoacid undergoes a metal-dependent reduction by NADPH to yield (R)-2,3-dihydroxy-isovalerate.
  Evidence for the pathway: by sequence model
Step 3 of 4: Dihydroxy-acid dehydratase, gene ilvD (SCH_3809), UniProt Q57HU7, EC 4.2.1.9
  (2R)-2,3-dihydroxy-3-methylbutanoate => 3-methyl-2-oxobutanoate + H2O [RHEA:24809]
  (2R,3R)-2,3-dihydroxy-3-methylpentanoate => (S)-3-methyl-2-oxopentanoate + H2O [RHEA:27694]
  Cofactors: [2Fe-2S] cluster, Mg(2+)
  Evidence for the pathway: by sequence model

Pathway: L-isoleucine biosynthesis (amino-acid biosynthesis) in Salmonella choleraesuis (strain SC-B67).
